mortality factor 4-like protein 1
KEGG ortholog K11339
Symbol: MORF4L1, MRG15, EAF3

Pathways
ATP-dependent chromatin remodeling (map03082)

Functional classification
KEGG Orthology (KO) > Brite Hierarchies > Protein families: genetic information processing > Chromosome and associated proteins
KEGG Orthology (KO) > Brite Hierarchies > Protein families: genetic information processing > DNA repair and recombination proteins
Chromosome and associated proteins > Eukaryotic type > Histone modification proteins > HAT complexes > TIP60 complex
Chromosome and associated proteins > Eukaryotic type > Histone modification proteins > HAT complexes > NuA4 complex
DNA repair and recombination proteins > Eukaryotic type > DSBR (double strand breaks repair) > HR (homologous recombination) > Other HR factors

Genes in model organisms
Homo sapiens (human): MORF4L1
Mus musculus (house mouse): Morf4l1, Morf4l1b
Drosophila melanogaster (fruit fly): MRG15
Caenorhabditis elegans (nematode): mrg-1
Saccharomyces cerevisiae (budding yeast): EAF3
Arabidopsis thaliana (thale cress): AT1G02740, AT4G37280
Rattus norvegicus (rat): Morf4l1
Danio rerio (zebrafish): morf4l1
Schizosaccharomyces pombe (fission yeast): alp13
Oryza sativa japonica (Japanese rice): 4334885, 4350689

References
Doyon Y et al. Structural and functional conservation of the NuA4 histone acetyltransferase complex from yeast to humans. Mol Cell Biol 24:1884-96 (2004) doi:10.1128/MCB.24.5.1884-1896.2004
Hayakawa T et al. MRG15 binds directly to PALB2 and stimulates homology-directed repair of chromosomal breaks. J Cell Sci 123:1124-30 (2010) doi:10.1242/jcs.060178
